# Eremophilenolide
KEGG compound C09409

## Properties
  Formula: C15H22O2
  Exact mass: 234.1620
  Mol weight: 234.33

## Classification
  Phytochemical compounds > Terpenoids > Sesquiterpenoids (C15) > Others

## Cross-references
  CAS: 4871-90-3
  PubChem: 11600
  ChEBI: 4818
  KNApSAcK: C00003259
  J-GLOBAL: J12.787F
